Impairment, Endothelial network leads to Insufficiency, Vascular
Key event relationship 125, AOP-Wiki
Upstream event: Impairment, Endothelial network
Downstream event: Insufficiency, Vascular

Part of:
- Disruption of VEGFR Signaling Leading to Developmental Defects (AOP 43)

Description:
An embryo develops normally only with an adequate supply of oxygen, nutrients, molecular signals, and removal of waste products [Maltepe et al. 1997]. In its early stages this may be satisfied by simple diffusion; however, the rate of diffusion becomes limiting beyond a certain mass. The circulatory system becomes functional early in development and is the first organ system to operate in the vertebrate embryo, reflecting this critical role during organogenesis [Chan et al. 2002; Jin et al. 2005; Walls et al. 2008]. With the onset of cardiac function during early organogenesis the primitive vascular system quickly evolves into a patent circulatory system that transports hematopoietic cells through major blood vessels (e.g., dorsal aorta, cardinal veins, and six aortic arches in the branchial region). Impaired endothelial formation impacts this role in many ways through abnormalities in artery/vein development, vascular remodeling, tissue neovascularization, and microvascular ramifications.

Biological plausibility:
Biological Plausibility: Problems of insufficient blood support due to slow or weak heartbeat, vessel occlusions, or anemia will take a toll on various organ systems depending on the stage of development and regional responses to oxygen-sensing pathways [Maltepe et al. 1998; Liu et al. 2009; Gerri et al. 2017].

Empirical evidence:
Empirical Evidence: Microvascular specializations derived from the perineural vascular plexus (PNVP) surrounding the neural tube and choriovitelline system (CVS) in extraembryonic membranes establish critical transport interfaces with the CNS (e.g., blood-brain barrier and retinal vascularization) [Dorrell et al. 2002; Hogan et al. 2004; Bautch and James, 2009; Eichmann and Thomas, 2013; Vissapragada et al. 2014; Fiorentino et al. 2016; Uwamori et al. 2017; Saili et al. 2017; Huang, 2020] and extraembryonic environment [Abbott and Buckalew, 2000; Chen and Zheng, 2014], respectively. These systems are particularly vulnerable to problems of unstable and leaky vessels in otherwise well-defined endothelial networks.

Uncertainties and inconsistencies:
Uncertainties and Inconsistencies: Blood flow patterns vary in higher vertebrates as vascular anatomy becomes complicated by asymmetrical loss of some vessels and expansion of others, especially in mammals where prenatal circulatory shunts bypass the fetal lungs and liver due to placental function.

Quantitative understanding:
A number of anti-angiogenic compounds, including Vatalanib and Thalidomide, have been shown to quantitatively impair vascular patterning [Tran et al. 2007; Therapontos et al. 2009; Jang et al. 2009; Rutland et al. 2009; Tal et al. 2014; Vargesson, 2015; Beedie et al. 2016a; Ellis-Hutchings et al. 2017; Kotini et al. 2020]. In exposed zebrafish embryos, early effects of potential vascular disrupting chemicals (pVDCs) invoke changes to the anatomical development of intersegmental vessels from the dorsal aorta [Tal et al. 2014; McCollum et al. 2017]. Thalidomide, for example, has been shown to primarily disrupt immature vascular networks versus more mature vasculature in the embryo [Therapontos et al. 2009; Beedie et al. 2016a, 2016b, 2017]. Evidence for this KER in human studies is indirect, based solely on correlating malformations with vascular anatomy and/or developmental risks for women of reproductive potential or exposed during pregnancy to anti-angiogenic drugs [Husain et al. 2008; van Gelder et al. 2010; Gold et al. 2011; Ligi et al. 2014; Vargesson and Hootnick, 2017]. Key nodes in the ontogenetic regulation of angiogenesis have been investigated with human cell-based high-throughput assay (HTS) platforms in ToxCast to screen for pVDCs acting on the formation, maturation and/or stabilization of endothelial networks [Houck et al. 2009; Knudsen et al. 2011; Kleinstreuer et al. 2014; Saili et al. 2019; Zurlinden et al. 2020]. These studies show the complexity of crosstalk between genetic signals and responses for vascular patterning versus morphoregulatory systems in general.

Taxonomic applicability:
Mammalian Phenotype Browser (MPO) defines ‘abnormal blood vessel morphology’ (MP:0001614) as “any structural anomaly of the network of tubes that carries blood through the body“. They describe abnormalities linked to: (i) specific cell types of the microvasculature (endothelial cells, pericytes, macrophages); (ii) diversification of arterial, venous, and lymphatic channels; and (iii) organ-specific vascular morphologies including malformations, variations, and pathologies. The subordinate term ‘abnormal vascular development‘ (MP:0000259) defines an “aberrant process of vascular formation“ that neatly captures the biology relevant to this KER. There are 1045 genotypes and 1768 annotations associated with this term (last accessed December 24, 2021).

References:
Gold NB, Westgate MN, Holmes LB. Anatomic and etiological classification of congenital limb deficiencies. American journal of medical genetics Part A. 2011 Jun;155A(6):1225-35. PubMed PMID: 21557466.
Husain T, Langlois PH, Sever LE, Gambello MJ. Descriptive epidemiologic features shared by birth defects thought to be related to vascular disruption in Texas, 1996-2002. Birth defects research Part A, Clinical and molecular teratology. 2008 Jun;82(6):435-40. PubMed PMID: 18383510.
Kleinstreuer NC, Judson RS, Reif DM, Sipes NS, Singh AV, Chandler KJ, et al. Environmental impact on vascular development predicted by high-throughput screening. Environmental health perspectives. 2011 Nov;119(11):1596-603. PubMed PMID: 21788198. Pubmed Central PMCID: PMC3226499.
Knudsen TB, Kleinstreuer NC. Disruption of embryonic vascular development in predictive toxicology. Birth defects research Part C, Embryo today : reviews. 2011 Dec;93(4):312-23. PubMed PMID: 22271680.
Tal TL, McCollum CW, Harris PS, Olin J, Kleinstreuer N, Wood CE, Hans C, Shah S, Merchant FA, Bondesson M, Knudsen TB, Padilla S and Hemmer MJ. Immediate and long-term consequences of vascular toxicity during zebrafish development. Reproductive Toxicology. 2014;48:51-61.
Therapontos C, Erskine L, Gardner ER, Figg WD, Vargesson N. Thalidomide induces limb defects by preventing angiogenic outgrowth during early limb formation. Proceedings of the National Academy of Sciences of the United States of America. 2009 May 26;106(21):8573-8. PubMed PMID: 19433787. Pubmed Central PMCID: 2688998.
van Gelder MM, van Rooij IA, Miller RK, Zielhuis GA, de Jong-van den Berg LT, Roeleveld N. Teratogenic mechanisms of medical drugs. Human reproduction update. 2010 Jul-Aug;16(4):378-94. PubMed PMID: 20061329.